MNXR168510: reaction in the MetaNetX namespace

Reaction: a 2-acyl-sn-glycero-3-phosphoethanolamine (MNXM101606) + a fatty acid (MNXM1371144) = a 1,2-diacyl-sn-glycero-3-phosphoethanolamine (MNXM1108118) + H2O (WATER)
Not balanced or not checked.
Compounds:
- a 2-acyl-sn-glycero-3-phosphoethanolamine (MNXM101606; chebi:65213), C6H13NO7P*, charge 0, SMILES [*]C(=O)O[C@H](CO)COP(=O)([O-])OCC[NH3+]
- a fatty acid (MNXM1371144; chebi:28868), CO2*, charge -1, SMILES [*]C(=O)[O-]
- a 1,2-diacyl-sn-glycero-3-phosphoethanolamine (MNXM1108118; chebi:64612), C7H12NO8P*2, charge 0, SMILES [*]C(=O)OC[C@H](COP(=O)([O-])OCC[NH3+])OC([*])=O
- H2O (WATER; mnx:WATER), H2O, charge 0, SMILES [H]O[H]

The same reaction in each source database:
- Rhea 44408: a 1,2-diacyl-sn-glycero-3-phosphoethanolamine + H2O = a 2-acyl-sn-glycero-3-phosphoethanolamine + a fatty acid + H(+)
